Transport systems of one family in the Transporter Classification Database (Putative transport proteins).

The phage φ29 DNA ejection system including phage proteins p16.7 and p17Gram-positive bacteriap16.7/p17 of Bacillus subtilis phage φ29 p16.7 (P08386) p17 (166aas) (P03686)
  Substrates: deoxyribonucleic acid
  Proteins: 17 (P03686) - DNA replication protein 17 - Bacillus phage phi29 (Bacteriophage phi-29) - Cytoplasm; 16.7 (P08386) - DNA replication protein 16.7 - Bacillus phage PZA (Bacteriophage PZA)
  PMIDs: 3095189, 3007295, 6262789, 6274853, 9858710

This is The Bacillus Phage φ29 (a Podovirus) DNA Ejection System (φ29-E) Family (TC 9.B.80).